Text mining of the figure suggests these Homo sapiens genes: MST1, LATS1, LATS2, YAP1

Caption: The overview of Hippo-YAP1/TAZ pathway and its role in cardiac biology. The Hippo-YAP1/TAZ pathway mainly consists of MST1/2, SAV1, LATS1/2, MOB1 and two downstream effectors. The Hippo pathway, as conserved pathway in organ-size control, plays pivotal role in cardiomyocyte growth, cardiac development, cardiac disease and so on. Line arrows indicate activation, whereas dotted lines mean translocation.
Paper: Role of Hippo-YAP1/TAZ pathway and its crosstalk in cardiac biology. Xiaoqing Chen, et al. Int J Biol Sci. 2020;16(13):2454-2463. PMC7378646, F1
Pathway figure: Overview of Hippo-YAP1/TAZ pathway and its role in cardiac biology
